Reaction catalysed:
- L-saccharopine + NAD(+) + H2O = (S)-2-amino-6-oxohexanoate + L-glutamate + NADH + H(+)
Rhea reactions: L-saccharopine + NAD(+) + H2O = (S)-2-amino-6-oxohexanoate + L-glutamate + NADH + H(+) (RHEA:24520)
Pathways recorded on its proteins:
- Amino-acid degradation; L-lysine degradation via saccharopine pathway; glutaryl-CoA from L-lysine (10)

Swiss-Prot proteins (5 in 5 organisms):
- Arabidopsis thaliana (Mouse-ear cress): LKR/SDH (Q9SMZ4)
- Bos taurus (Bovine): AASS (A8E657)
- Homo sapiens (Human): AASS (Q9UDR5)
- Mus musculus (Mouse): Aass (Q99K67)
- Rattus norvegicus (Rat): Aass (A2VCW9)

This is EC 1.5.1.9, saccharopine dehydrogenase (NAD(+), L-glutamate-forming).
Other names: aminoadipic semialdehyde synthase; saccharopin dehydrogenase
Class: Oxidoreductases (EC 1.-.-.-) > Acting on the CH-NH group of donors (EC 1.5.-.-) > With NAD(+) or NADP(+) as acceptor (EC 1.5.1.-)
